Pathway figure: Proposed mechanism of action of DISS from Polygala Radix with anti-aging effects
Paper: 3,6′-Disinapoyl Sucrose from Polygalae Radix Exerts Anti-Aging Effects via Modification of Telomeres, SIRT1/p53/p21 Pathway, Oxidative Stress and Autophagy. Jianhong Wang, et al. Antioxidants (Basel). 2026 Mar;15(3). PMC13024513, F7

Caption: The proposed mechanism of action of DISS from Polygala Radix with anti-aging effects. DISS potentially targets SIRT1 and exerts anti-aging effects via regulating the p53/p21 signaling pathway, telomere, oxidative stress and autophagy. The upward black arrows indicate increase or promotion, and downward black arrows indicate decrease or inhibition
